Pathway figure: Myosin 1b promotes migration, invasion and glycolysis in cervical cancer via ERK/HIF-1A pathway
Paper: Myosin 1b promotes migration, invasion and glycolysis in cervical cancer via ERK/HIF-1α pathway. Li-Jun Wen, et al. Am J Transl Res. 2021;13(11):12536-12548. PMC8661216, F6

Caption: Schematic diagram showing that upregulation of Myo1b activates ERK/HIF-1α signaling pathways, thereby promoting cell migration, invasion and glycolysis.
